glycine degradation (reductive Stickland reaction) (MetaCyc pathway; reactions matched in BKMS-react)

- acetate kinase (EC 2.7.2.1) [Escherichia coli K-12 ackA, eutP, eutQ; Bacillus subtilis subsp. subtilis str. 168 ackA]; propionate kinase (EC 2.7.2.15) [Escherichia coli K-12 tdcD]; carbamate kinase (EC 2.7.2.2) [Escherichia coli K-12 allK]; phosphoribosylglycinamide formyltransferase 1 (EC 2.1.2.2) [Homo sapiens GART; Mus musculus Gart; Saccharomyces cerevisiae S288C ADE8; Escherichia coli K-12 purN; Arabidopsis thaliana PUR3; Bacillus subtilis subsp. subtilis str. 168 purN]: ATP + acetate = ADP + acetyl phosphate
   note: natural substrates
   ids: KEGG R00315; MetaCyc ACETATEKIN-RXN; SABIO-RK 71; BRENDA BR47820
- glycine reductase (EC 1.21.4.2): acetyl phosphate + NH3 + thioredoxin disulfide + H2O = glycine + phosphate + thioredoxin
   note: natural substrates, generic
   ids: KEGG R07226; MetaCyc RXN-7566; BRENDA BR47373
Gene names in square brackets are Swiss-Prot proteins with that EC number.